Pathway figure: Berberine reverses doxorubicin resistance by inhibiting autophagy through the PTEN/Akt/mTOR signaling pathway in breast cancer
Paper: Berberine Reverses Doxorubicin Resistance by Inhibiting Autophagy Through the PTEN/Akt/mTOR Signaling Pathway in Breast Cancer. Ye Wang, et al. Onco Targets Ther. 2020;13:1909-1919. PMC7061433, Figure 6
Text mining of the figure suggests these Homo sapiens genes: PIK3CA, PIK3CG, PIK3R3, PIK3R4, PIK3CB, PIK3CD, PIK3R5, PIK3R6, PTEN, AKT2, AKT3, AKT1

Caption: Berberine reverses doxorubicin resistance by inhibiting autophagy through the PTEN/Akt/mTOR signaling pathway in breast cancer. BBR inhibits autophagy, therefore, reversing ADR resistance by inhibiting the PTEN/Akt/mTOR signaling pathway. Akt phosphorylation results in mTORC1 activation and mTORC1 activation has inhibited effects on the PI3K/Akt signaling pathway. A positive regulation exists between the PI3K signaling and mTORC2. Activation of mTORC1 downregulates autophagy, and Akt phosphorylation by mTORC2 also contributes to inhibition of autophagy.
